Synpolydactyly
KEGG disease H00459
Category: Congenital malformation

Synpolydactyly (SPD) is a dominantly inherited congenital limb malformation showing digit duplication and webbing of third and fourth fingers. Mutation in HOXD13 induces synpolydactyly. Synpolydactyly 2 is associated with metacarpal and metatarsal synostoses. Synpolydactyly 2 is very rare and caused by mutations in FBLN1.

Genes:
  (SPD1) HOXD13 (homeobox D13)
  (SPD2) FBLN1 (fibulin 1)

Pathways:
  Cytoskeleton in muscle cells (hsa04820)

Networks:
  Cytoskeleton in muscle cells (nt06539)

Parent group:
  Syndactyly

Classification:
  Human diseases in ICD-11 classification > 20 Developmental anomalies > Structural developmental anomalies primarily affecting one body system > Structural developmental anomalies of the skeleton > LB79  Syndactyly
  Pathway-based classification of diseases > Cellular process > nt06539  Cytoskeleton in muscle cells

Cross-references:
  ICD-11: LB79.Y
  MeSH: C538153 C564278
  OMIM: 186000 608180

References:
  Goodman FR. Limb malformations and the human HOX genes. Am J Med Genet 112:256-65 (2002) doi:10.1002/ajmg.10776
  Brison N et al. Limb skeletal malformations - what the HOX is going on? Eur J Med Genet 55:1-7 (2012) doi:10.1016/j.ejmg.2011.06.003
  Malik S and Grzeschik KH. Synpolydactyly: clinical and molecular advances. Clin Genet 73:113-20 (2008) doi:10.1111/j.1399-0004.2007.00935.x
  Akarsu AN et al. Genomic structure of HOXD13 gene: a nine polyalanine duplication causes synpolydactyly in two unrelated families. Hum Mol Genet 5:945-52 (1996) PMID:8817328 [SPD1]
  Debeer P et al. The fibulin-1 gene (FBLN1) is disrupted in a t(12;22) associated with a complex type of synpolydactyly. J Med Genet 39:98-104 (2002) PMID:11836357 [SPD2]
